Schematic diagram depicting direct competition between glucose and lipids for fat storage as triglycerides in adipocytes during catch-up fat
A Role for Adipose Tissue De Novo Lipogenesis in Glucose Homeostasis During Catch-up Growth. Helena Marcelino, et al. Diabetes. 2013 Feb;62(2):362-372. PMC3554390, FIG. 7

Schematic diagram depicting direct competition between glucose and lipids for fat storage as triglycerides in adipocytes during catch-up fat. During catch-up fat on an LF (high-carbohydrate) diet, the increased DNL pathway leads to enhanced insulin-dependent glucose utilization in adipose tissue and liver, which contributes to maintaining normal blood glucose homeostasis. By contrast, during catch-up fat on an HF diet, the increased availability of dietary lipids markedly inhibits the activity of key lipogenic enzymes (G6PDH and FAS) and provides substrates for triglyceride (TG) synthesis and storage in adipose tissue. Thus, substrate competition between dietary fat and carbohydrates for TG storage in adipose tissue, via the inhibition of DNL, will lead to diminished glucose utilization in adipocytes and hepatocytes, thereby promoting glucose intolerance during catch-up growth.

Text mining of the figure suggests these Homo sapiens genes: FAS, TG, DNASE2, CD36
